Curated chemical-gene interactions, Comparative Toxicogenomics Database
Organism: Homo sapiens

Interactions in context:
- the compound inhibits the reaction [[6-fluorotestosterone co-treated with Norgestrel] binds to and results in increased activity of AR protein] (PMID 33049310)
- the compound binds to and results in increased activity of ESR1 protein (PMID 33049310)
- the compound binds to and results in increased activity of ESR2 protein (PMID 33049310)
- the compound binds to and results in increased activity of NR1I2 protein (PMID 33049310)
- the compound binds to and results in increased activity of PPARG protein (PMID 33049310)

Compound: 2,2'-bisphenol F (MeSH C047969)
